BCY1 (SGD:S000001295)
GO-CAM causal activity model. Organism: Saccharomyces cerevisiae S288C.

Annotated activities:
- BCY1 has cAMP-dependent protein kinase inhibitor activity [PMID 3037314]
- BCY1 acts in negative regulation of Ras protein signal transduction [PMID 3037314]
- BCY1 acts in regulation of cytoplasmic mRNA processing body assembly (part of cellular response to glucose starvation) [PMID 21925385]
- BCY1 acts in positive regulation of transcription by RNA polymerase II (part of cellular response to glucose starvation) [PMID 26947009]
- BCY1 acts in protein localization to bud neck (input LTE1) [PMID 12782684]
- BCY1 acts in positive regulation of transcription by RNA polymerase II (input AMS1) [PMID 26947009]
- BCY1 acts in positive regulation of transcription by RNA polymerase II (part of cellular response to nitrogen starvation; input AMS1) [PMID 26947009]
Other statements:
- BCY1 (located in chromatin) [PMID 26403272]
- BCY1 (located in cytoplasm) [PMID 22842922]
- BCY1 (located in nucleus) [PMID 18417610]
- BCY1 (located in plasma membrane) [PMID 2831892]